Cefepime
Mus musculus, Comparative Toxicogenomics Database, MeSH D000077723

Interactions in context:
- Cefepime inhibits the reaction [Amikacin results in decreased activity of CAT protein] (PMID 18781908)

Effects on cell and tissue processes:
- Cefepime inhibits the reaction [Amikacin results in increased response to oxidative stress], in Liver (PMID 18781908)
